Regulatory network of apoptosis in vascular calcification (VC)
Comprehensive Review of Mechanisms and Translational Perspectives on Programmed Cell Death in Vascular Calcification. Yiyang Cao, et al. Biomolecules. 2025 Dec;15(12). PMC12730727, F1

The regulatory network of apoptosis in vascular calcification (VC). Apoptosis is initiated through three major signaling cascades: extrinsic, intrinsic, and endoplasmic reticulum (ER) stress pathways. These pathways converge on effector caspases and the formation of apoptotic bodies. Apoptosis contributes to VC through two primary mechanisms: (i) Direct calcification: Apoptotic bodies serve as nucleation sites for calcium and phosphate crystal deposition. (ii) Osteogenic differentiation: Key apoptotic mediators, particularly C/EBP-homologous protein (CHOP) downstream of ER stress, directly transactivate osteogenic genes (Runx2, BMP2), promoting vascular smooth muscle cells (VSMCs) transdifferentiation into an osteoblast-like phenotype. Additionally, the Gas6/Axl pathway mediates apoptotic cells to become foci for calcium phosphate crystal deposition

Automatic matches of the figure's words to Homo sapiens gene names (unchecked): FAS, FADD, BID, GAS6, EIF2A, AXL, BAD, BAX, ENDOG, ATF4, FGF21, BMP2, RUNX2
